MNXR162403: reaction in the MetaNetX namespace

Reaction: Palmitoyl-CoA + NAD(+) = Trans hexadecenoyl-coa + NADH
Not balanced or not checked.
Compounds:
- Palmitoyl-CoA (MNXM1093693; biggM:palmcoa)
- NAD(+) (MNXM8; chebi:57540), C21H26N7O14P2, charge -1, SMILES NC(=O)C1=CC=C[N+]([C@@H]2O[C@H](COP(=O)([O-])OP(=O)([O-])OC[C@H]3O[C@@H](N4C=NC5=C4N=CN=C5N)[C@H](O)[C@@H]3O)[C@@H](O)[C@H]2O)=C1
- Trans hexadecenoyl-coa (MNXM1094287; biggM:thexdecenoylcoa)
- NADH (MNXM10; chebi:57945), C21H27N7O14P2, charge -2, SMILES NC(=O)C1=CN([C@@H]2O[C@H](COP(=O)([O-])OP(=O)([O-])OC[C@H]3O[C@@H](N4C=NC5=C4N=CN=C5N)[C@H](O)[C@@H]3O)[C@@H](O)[C@H]2O)C=CC1

The same reaction in each source database:
- BiGG PTHEX: H+ + Nicotinamide adenine dinucleotide - reduced + Trans hexadecenoyl-coa = Nicotinamide adenine dinucleotide + Palmitoyl-CoA
